Molecular Mechanisms Involving the Sonic Hedgehog Pathway in Lung Cancer Therapy: Recent Advances
Molecular Mechanisms Involving the Sonic Hedgehog Pathway in Lung Cancer Therapy: Recent Advances. Chao Ma, et al. Front Oncol. 2022;12:729088. PMC9010822, F5

Recent advances in HH inhibitors, including HHat inhibitors, SHH inhibitors, Smo inhibitors, and Gli inhibitors.

Possible Homo sapiens genes, matched automatically to the figure's text: SHH, DISP1, SMO, HHAT
